Reaction: ATP + dAMP <-> ADP + dADP (SABIO-RK)

Escherichia coli: adenylate kinase (EC 2.7.4.3), adk (P69441). Source: Structural and catalytic characteristics of Escherichia coli adenylate kinase (PMID 3027060).
  ATP + dAMP => ADP + dADP; recombinant; pH 7.4, 27 °C; Km(dAMP) 0.00085 M, Vmax 0.01458 M s^-1 g^-1, concentration(unknown compound) 0.002 to 0.05 mg/ml, Km(ATP) 8.4e-05 M
Gallus gallus: adenylate kinase (EC 2.7.4.3).
  ATP + dAMP => dADP + ADP; recombinant; Km(dAMP) 0.0021 ± 0.00021 M, kcat/Km(dAMP) 4.1e+04 M^-1 s^-1, kcat 87 ± 4.35 s^-1
Gallus gallus: adenylate kinase (EC 2.7.4.3), AK1 (P05081). Source: Mechanism of Adenylate Kinase. The Conserved Aspartates 140 and 141 Are Important for Transition State Stabilization Instead of Substrate-Induced Conformational Changes (PMID 8132532).
  ATP + dAMP => dADP + ADP; tissue muscle; Km(dAMP) 0.0039 ± 0.00039 M, kcat 0.1 ± 0.005 s^-1, kcat/Km(dAMP) 25 M^-1 s^-1
Homo sapiens: nucleoside-triphosphate---adenylate kinase (EC 2.7.4.10), AK4 (P27144). Source: Evidence of an intact N-terminal translocation sequence of human mitochondrial adenylate kinase 4 (PMID 19766732).
  ATP + dAMP => dADP + ADP; rate law Michaelis-Menten; recombinant; pH 7.6, 37 °C; concentration(ATP) 0.005 M, Vmax 1.467e-06 ± 4.167e-08 mol s^-1 g^-1, Km(dAMP) 0.000507 ± 1.3e-05 M, Vmax/Km(dAMP) 0.002833 l g^-1 s^-1, concentration(unknown compound) 0.08 mg/ml, concentration(dAMP) 1e-06 to 0.04 M
Homo sapiens: (deoxy)adenylate kinase (EC 2.7.4.11). Source: Biochemical basis for differential deoxyadenosine toxicity to T and B lymphoblasts: role for 5'-nucleotidase (PMID 221924).
  dAMP + ATP => dADP + ADP; tissue MOLT-4 cell; pH 7.4, 37 °C; concentration(ATP) 0.001 M, specific enz. activity 1.95e-07 mol s^-1 g^-1, concentration(dAMP) 1.25e-05 to 0.0001 M, Km(dAMP) 0.000333 M
  ATP + dAMP => dADP + ADP; tissue MGL-8 cell; pH 7.4, 37 °C; specific enz. activity 1.847e-07 mol s^-1 g^-1, concentration(ATP) 0.001 M, concentration(dAMP) 1.25e-05 to 0.0001 M, Km(dAMP) 0.000454 M
Homo sapiens: adenylate kinase (EC 2.7.4.3), AK1 (P00568). Source: The characterization of human adenylate kinases 7 and 8 demonstrates differences in kinetic parameters and structural organization among the family of adenylate kinase isoenzymes (PMID 21080915).
  ATP + dAMP => dADP + ADP; recombinant; pH 7.6, 37 °C; concentration(dAMP) 1e-06 to 0.01 M, Km(dAMP) 0.0181 ± 0.0015 M, concentration(unknown compound) 0.0004 mg/ml, concentration(ATP) 0.005 M, Vmax 0.004417 ± 0.0001833 mol s^-1 g^-1, Vmax/Km(dAMP) 0.2433 l g^-1 s^-1
Homo sapiens: adenylate kinase (EC 2.7.4.3), AK7 (Q96M32). Source: The characterization of human adenylate kinases 7 and 8 demonstrates differences in kinetic parameters and structural organization among the family of adenylate kinase isoenzymes (PMID 21080915).
  dAMP + ATP => ADP + dADP; recombinant; pH 7.6, 37 °C; Km(dAMP) 2.8e-05 ± 1.2e-05 M, concentration(unknown compound) 0.001 mg/ml, Vmax 1.433e-05 ± 3.333e-07 mol s^-1 g^-1, concentration(ATP) 0.005 M, concentration(dAMP) 1e-06 to 0.01 M, Vmax/Km(dAMP) 0.5167 l g^-1 s^-1
Homo sapiens: adenylate kinase (EC 2.7.4.3), AK8 (Q96MA6). Source: The characterization of human adenylate kinases 7 and 8 demonstrates differences in kinetic parameters and structural organization among the family of adenylate kinase isoenzymes (PMID 21080915).
  ATP + dAMP => ADP + dADP; recombinant; pH 7.6, 37 °C; concentration(ATP) 0.005 M, Vmax 2.267e-05 ± 1.167e-06 mol s^-1 g^-1, Km(dAMP) 0.00063 ± 3.6e-05 M, Vmax/Km(dAMP) 0.03667 l g^-1 s^-1, concentration(dAMP) 1e-06 to 0.01 M, concentration(unknown compound) 0.0008 mg/ml
Homo sapiens: nucleoside-phosphate kinase (EC 2.7.4.4), AK9 (Q5TCS8). Source: The human adenylate kinase 9 is a nucleoside mono- and diphosphate kinase (PMID 23416111).
  dAMP + ATP => dADP + ADP; recombinant; pH 7.6, 37 °C; concentration(ATP) 0.005 M, Km(dAMP) 0.0036 ± 0.0012 M, concentration(unknown compound) 0.05 mg/ml